Causal activity model. Organism: Danio rerio.

1. activity of tmem184ba [mutant phenotype: PMID 40885185]
   is causally upstream of or within commissural neuron axon guidance [mutant phenotype: PMID 40885185]

Gene products: tmem184ba

Model: Commissural neuron axon guidance enabled by tmem184ba Drer